RHEA:36027: propanal dehydrogenase (CoA-propanoylating)

Enzyme classification: EC 1.2.1.87, propanal dehydrogenase (CoA-propanoylating)
Equation: propanal + NAD(+) + CoA = propanoyl-CoA + NADH + H(+)
Left side:
- propanal: CHEBI:17153; formula C3H6O, charge 0; SMILES CCC=O
- NAD(+) [NAD(1−)]: CHEBI:57540; formula C21H26N7O14P2, charge -1; SMILES NC(=O)c1ccc[n+]([C@@H]2O[C@H](COP(=O)([O-])OP(=O)([O-])OC[C@H]3O[C@@H](n4cnc5c(N)ncnc54)[C@H](O)[C@@H]3O)[C@@H](O)[C@H]2O)c1
- CoA [coenzyme A(4−)]: CHEBI:57287; formula C21H32N7O16P3S, charge -4; SMILES CC(C)(COP(=O)([O-])OP(=O)([O-])OC[C@H]1O[C@@H](n2cnc3c(N)ncnc32)[C@H](O)[C@@H]1OP(=O)([O-])[O-])[C@@H](O)C(=O)NCCC(=O)NCCS
Right side:
- propanoyl-CoA [propionyl-CoA(4−)]: CHEBI:57392; formula C24H36N7O17P3S, charge -4; SMILES CCC(=O)SCCNC(=O)CCNC(=O)[C@H](O)C(C)(C)COP(=O)([O-])OP(=O)([O-])OC[C@H]1O[C@@H](n2cnc3c(N)ncnc32)[C@H](O)[C@@H]1OP(=O)([O-])[O-]
- NADH [NADH(2−)]: CHEBI:57945; formula C21H27N7O14P2, charge -2; SMILES NC(=O)C1=CN([C@@H]2O[C@H](COP(=O)([O-])OP(=O)([O-])OC[C@H]3O[C@@H](n4cnc5c(N)ncnc54)[C@H](O)[C@@H]3O)[C@@H](O)[C@H]2O)C=CC1
- H(+) [hydron]: CHEBI:15378; formula H, charge 1; SMILES [H+]
Reaction SMILES (left to right): [H]C(=O)CC.NC(=O)C1=CC=C[N+]([C@@H]2O[C@H](COP(=O)([O-])OP(=O)([O-])OC[C@H]3O[C@@H](N4C=NC5=C4N=CN=C5N)[C@H](O)[C@@H]3O)[C@@H](O)[C@H]2O)=C1.CC(C)(COP(=O)([O-])OP(=O)([O-])OC[C@H]1O[C@@H](N2C=NC3=C2N=CN=C3N)[C@H](O)[C@@H]1OP(=O)([O-])[O-])[C@@H](O)C(=O)NCCC(=O)NCCS>>CCC(=O)SCCNC(=O)CCNC(=O)[C@H](O)C(C)(C)COP(=O)([O-])OP(=O)([O-])OC[C@H]1O[C@@H](N2C=NC3=C2N=CN=C3N)[C@H](O)[C@@H]1OP(=O)([O-])[O-].NC(=O)C1=CN([C@@H]2O[C@H](COP(=O)([O-])OP(=O)([O-])OC[C@H]3O[C@@H](N4C=NC5=C4N=CN=C5N)[C@H](O)[C@@H]3O)[C@@H](O)[C@H]2O)C=CC1.[H+]
Status: approved, chemically balanced.
Cross-references: KEGG R09097; MetaCyc RXN-12736

Enzymes curated in Swiss-Prot (10 proteins, 10 organisms):
- Mycobacterium tuberculosis (strain ATCC 25618 / H37Rv): hsaG, Propanal dehydrogenase (CoA-propanoylating) (P9WQH3; physiological direction left-to-right; experimental; PMID:23614353)
- Salmonella typhimurium (strain LT2 / SGSC1412 / ATCC 700720): pduP, Propanal dehydrogenase (CoA-propanoylating) (Q9XDN1; experimental; PMID:14504694)
- Thermus thermophilus (strain ATCC 27634 / DSM 579 / HB8): TTHB247, Acetaldehyde dehydrogenase (Q53WH9; experimental; PMID:22316175)
- Citrobacter freundii: pduP, Propanal dehydrogenase (CoA-propanoylating) (B1VB75; by similarity)
- Mycobacterium bovis (strain ATCC BAA-935 / AF2122/97): hsaG, Propanal dehydrogenase (CoA-propanoylating) (Q7TTR4; physiological direction left-to-right; by similarity)
- Mycobacterium bovis (strain BCG / Pasteur 1173P2): hsaG, Propanal dehydrogenase (CoA-propanoylating) (A1KPM0; physiological direction left-to-right; by similarity)
- Mycobacterium bovis (strain BCG / Tokyo 172 / ATCC 35737 / TMC 1019): hsaG, Propanal dehydrogenase (CoA-propanoylating) (C1AHZ3; physiological direction left-to-right; by similarity)
- Mycobacterium tuberculosis (strain ATCC 25177 / H37Ra): hsaG, Propanal dehydrogenase (CoA-propanoylating) (A5U8K9; physiological direction left-to-right; by similarity)
- Mycobacterium tuberculosis (strain CDC 1551 / Oshkosh): hsaG, Propanal dehydrogenase (CoA-propanoylating) (P9WQH2; physiological direction left-to-right; by similarity)
- Paraburkholderia xenovorans (strain LB400): bphJ, Acetaldehyde dehydrogenase 4 (Q79AF6)

Literature: PMID:23614353, PMID:19476337, PMID:21838275
